Relations of Homo sapiens SLC41A2 in Comparative Toxicogenomics Database, through Pathway Commons

SLC41A2 is affected by (-)-epigallocatechin 3-gallate [PMID 22079256]; 2,3,7,8-tetrachlorodibenzodioxine [PMID 19692669, 20106945]; N(alpha)-methyl-L-tryptophan [PMID 31054353]; S-(1,2-dichlorovinyl)-L-cysteine [PMID 35811015]; aflatoxin B1 [PMID 22100608, 27153756]; aflatoxin M1 [PMID 30928695]; all-trans-retinoic acid [PMID 23724009]; aristolochic acid A [PMID 33212167]; benzo[a]pyrene [PMID 27901495]; bisphenol A [PMID 31715268, 32145629, 32156529]; calcitriol [PMID 21592394]; chromium(6+) [PMID 30690063]; cyclosporin A [PMID 20106945, 25562108]; dimethylarsinous acid [PMID 23487506]; doxorubicin [PMID 29803840]; entinostat [PMID 27188386]; lead(0) [PMID 28903495]; lipopolysaccharide [PMID 35811015]; nickel atom [PMID 24768652]; ozone [PMID 28652203]; paracetamol [PMID 22230336, 29246445, 33387578]; perfluorooctanoic acid [PMID 36326898]; phenobarbital [PMID 19159669, 23091169]; potassium chromate [PMID 22079256, 22714537]; progesterone [PMID 20864642].
SLC41A2 is affected by quercetin [PMID 21632981]; silicon dioxide [PMID 25895662]; sodium arsenite [PMID 34032870]; sunitinib [PMID 31533062]; testosterone [PMID 21592394]; trichostatin A [PMID 24935251]; urethane [PMID 28818685]; valproic acid [PMID 23179753, 24935251, 25979313, 27188386, 28001369, 29154799].